Reaction: O2 + 2,2',3-Trihydroxybiphenyl <-> 2-Hydroxy-6-oxo-6-(2-hydroxyphenyl)-hexa-2,4-dienoate (SABIO-RK)